In hepatoma cells, heightened Warburg effect floods lactate and fuels targeted-drug resistance via three routes
Lactylation and targeted therapy resistance in hepatocellular carcinoma. Siying Zhu, et al. Clin Epigenetics. 2026;18(NA). PMC13285086, F2

In hepatoma cells, heightened Warburg effect floods lactate and fuels targeted-drug resistance via three routes. Pathway 1: Enhanced Warburg effect generates lactate, which lactylates IGF2BP3. Lactylated IGF2BP3 stabilizes the m6A-modified mRNAs of PCK2 and NRF2, boosting serine metabolism and antioxidant defense. Increased serine metabolism promotes SAM synthesis, which in turn enhances m⁶A methylation on PCK2/NRF2 mRNAs. This forms a self-reinforcing lactyl-IGF2BP3 → PCK2/NRF2 → SAM → m6A positive feedback loop that sustains the antioxidant capacity and drives lenvatinib resistance. Pathway 2: ZNF207 lactylates PRDX1 at K67, enhancing its activity and driving NRF2 nuclear translocation. NRF2 activates antioxidant gene expression, neutralizing RGF-induced ferroptosis and conferring rivoceranib resistance. Pathway 3:Lactate-induced H3K18la upregulates HECTD2, which ubiquitinates and degrades KEAP1 to release NRF2. NRF2 then activates an antioxidant transcriptional program that clears lenvatinib-induced ROS, promoting oxidative stress evasion and lenvatinib resistance

Candidate Homo sapiens genes, from OCR of the figure and alias matching: IGF2BP3, ZNF207, HECTD2, PRDX1, KEAP1, PCK2
